Ivd (MGI:MGI:1929242)
GO-CAM causal activity model. Organism: Mus musculus.

Other statements:
- Ivd (located in mitochondrion (part of brain)) [high throughput direct assay: PMID 14651853]
- Ivd (located in mitochondrion (part of heart)) [high throughput direct assay: PMID 14651853]
- Ivd (located in mitochondrion (part of liver)) [high throughput direct assay: PMID 14651853]
- Ivd (located in mitochondrion (part of metanephros)) [high throughput direct assay: PMID 14651853]
- Ivd (located in mitochondrion) [high throughput direct assay: PMID 18614015]